Mir32 (MGI:MGI:3619331)
Organism: Mus musculus
Type: Gene Ontology causal activity model

Annotated activities:
- Mir32 acts causally upstream of or within Wnt signaling pathway (occurs in skin) [PMID 16682203]